Reaction: H2O + 2-Methylmalonyl-CoA <-> Coenzyme A + Methylmalonate (SABIO-RK)

Homo sapiens: acyl-CoA hydrolase (EC 3.1.2.20), ACOT13 (Q9NPJ3). Source: The mechanisms of human hotdog-fold thioesterase 2 (hTHEM2) substrate recognition and catalysis illuminated by a structure and function based analysis (PMID 19170545).
  - 2-Methylmalonyl-CoA + H2O => Methylmalonate + Coenzyme A; rate law Michaelis-Menten; recombinant; pH 7.5, 25 °C; Km(2-Methylmalonyl-CoA) 0.00021 ± 1e-05 M, kcat 0.083 ± 0.001 s^-1, kcat/Km(2-Methylmalonyl-CoA) 390 M^-1 s^-1
Rattus norvegicus: (S)-methylmalonyl-CoA hydrolase (EC 3.1.2.17). Source: Recognition, isolation, and characterization of rat liver D-methylmalonyl coenzyme A hydrolase (PMID 6885824).
  - 2-Methylmalonyl-CoA + H2O => Methylmalonate + Coenzyme A; tissue liver; rate law Michaelis-Menten; pH 7, 30 °C; concentration(2-Methylmalonyl-CoA) 8.6e-05 to 0.0022 M, kcat 23.33 s^-1, Km(2-Methylmalonyl-CoA) 0.0014 M
  - 2-Methylmalonyl-CoA + H2O => Coenzyme A + Methylmalonate; tissue liver; inhibited by Malonyl-CoA; rate law Competitive inhibition; pH 7, 30 °C; kcat 23.33 s^-1, concentration(2-Methylmalonyl-CoA) 8.6e-05 to 0.0022 M, Ki(Malonyl-CoA) 0.0006 M, Km(2-Methylmalonyl-CoA) 0.0014 M
  - 2-Methylmalonyl-CoA + H2O => Coenzyme A + Methylmalonate; tissue liver; inhibited by Succinyl-CoA; rate law Competitive inhibition; pH 7, 30 °C; concentration(2-Methylmalonyl-CoA) 8.6e-05 to 0.0022 M, kcat 23.33 s^-1, Ki(Succinyl-CoA) 0.0015 M, Km(2-Methylmalonyl-CoA) 0.0014 M
  - H2O + 2-Methylmalonyl-CoA => Coenzyme A + Methylmalonate; tissue liver; inhibited by Glutaryl-CoA; rate law Competitive inhibition; pH 7, 30 °C; Km(2-Methylmalonyl-CoA) 0.0014 M, Ki(Glutaryl-CoA) 0.0049 M, concentration(2-Methylmalonyl-CoA) 8.6e-05 to 0.0022 M, kcat 23.33 s^-1
  - H2O + 2-Methylmalonyl-CoA => Methylmalonate + Coenzyme A; tissue liver; rate law Competitive product inhibition; pH 7, 30 °C; kcat 23.33 s^-1, Km(2-Methylmalonyl-CoA) 0.0014 M, Ki(Coenzyme A) 0.0014 M, concentration(2-Methylmalonyl-CoA) 8.6e-05 to 0.0022 M
  - H2O + 2-Methylmalonyl-CoA => Coenzyme A + Methylmalonate; tissue liver; inhibited by Acetyl-CoA; rate law Competitive inhibition; pH 7, 30 °C; kcat 23.33 s^-1, Km(2-Methylmalonyl-CoA) 0.0014 M, Ki(Acetyl-CoA) 0.0041 M, concentration(2-Methylmalonyl-CoA) 8.6e-05 to 0.0022 M
  - 2-Methylmalonyl-CoA + H2O => Coenzyme A + Methylmalonate; tissue liver; inhibited by Propanoyl-CoA; rate law Competitive inhibition; pH 7, 30 °C; Ki(Propanoyl-CoA) 0.003 M, Km(2-Methylmalonyl-CoA) 0.0014 M, concentration(2-Methylmalonyl-CoA) 8.6e-05 to 0.0022 M, kcat 23.33 s^-1
  - 2-Methylmalonyl-CoA + H2O => Methylmalonate + Coenzyme A; tissue liver; inhibited by Butanoyl-CoA; rate law Competitive inhibition; pH 7, 30 °C; concentration(2-Methylmalonyl-CoA) 8.6e-05 to 0.0022 M, kcat 23.33 s^-1, Km(2-Methylmalonyl-CoA) 0.0014 M, Ki(Butanoyl-CoA) 0.0026 M
  - 2-Methylmalonyl-CoA + H2O => Methylmalonate + Coenzyme A; tissue liver; inhibited by n-Valeryl-CoA; rate law Competitive inhibition; pH 7, 30 °C; Km(2-Methylmalonyl-CoA) 0.0014 M, Ki(n-Valeryl-CoA) 0.0026 M, kcat 23.33 s^-1, concentration(2-Methylmalonyl-CoA) 8.6e-05 to 0.0022 M
  - 2-Methylmalonyl-CoA + H2O => Coenzyme A + Methylmalonate; tissue liver; inhibited by Hexanoyl-CoA; rate law Competitive inhibition; pH 7, 30 °C; Ki(Hexanoyl-CoA) 0.0017 M, kcat 23.33 s^-1, Km(2-Methylmalonyl-CoA) 0.0014 M, concentration(2-Methylmalonyl-CoA) 8.6e-05 to 0.0022 M
  - H2O + 2-Methylmalonyl-CoA => Methylmalonate + Coenzyme A; tissue liver; inhibited by Heptanoyl-CoA; rate law Competitive inhibition; pH 7, 30 °C; concentration(2-Methylmalonyl-CoA) 8.6e-05 to 0.0022 M, Km(2-Methylmalonyl-CoA) 0.0014 M, kcat 23.33 s^-1, Ki(Heptanoyl-CoA) 0.0015 M
  - H2O + 2-Methylmalonyl-CoA => Methylmalonate + Coenzyme A; tissue liver; inhibited by Octanoyl-CoA; rate law Noncompetitive inhibition; pH 7, 30 °C; Ki(Octanoyl-CoA) 0.0005 M, concentration(2-Methylmalonyl-CoA) 8.6e-05 to 0.0022 M, kcat 23.33 s^-1, Km(2-Methylmalonyl-CoA) 0.0014 M
  - 2-Methylmalonyl-CoA + H2O => Coenzyme A + Methylmalonate; tissue liver; inhibited by Nonanoyl-CoA; rate law Noncompetitive inhibition; pH 7, 30 °C; Ki(Nonanoyl-CoA) 0.0002 M, concentration(2-Methylmalonyl-CoA) 8.6e-05 to 0.0022 M, kcat 23.33 s^-1, Km(2-Methylmalonyl-CoA) 0.0014 M
  - 2-Methylmalonyl-CoA + H2O => Methylmalonate + Coenzyme A; tissue liver; inhibited by Decanoyl-CoA; rate law Noncompetitive inhibition; pH 7, 30 °C; Ki(Decanoyl-CoA) 5e-05 M, Km(2-Methylmalonyl-CoA) 0.0014 M, kcat 23.33 s^-1, concentration(2-Methylmalonyl-CoA) 8.6e-05 to 0.0022 M
  - H2O + 2-Methylmalonyl-CoA => Coenzyme A + Methylmalonate; tissue liver; inhibited by Tridecanoyl-CoA; rate law Noncompetitive inhibition; pH 7, 30 °C; Ki(Tridecanoyl-CoA) 4e-05 M, Km(2-Methylmalonyl-CoA) 0.0014 M, kcat 23.33 s^-1, concentration(2-Methylmalonyl-CoA) 8.6e-05 to 0.0022 M
  - 2-Methylmalonyl-CoA + H2O => Coenzyme A + Methylmalonate; tissue liver; inhibited by Palmitoyl-CoA; rate law Noncompetitive inhibition; pH 7, 30 °C; kcat 23.33 s^-1, Ki(Palmitoyl-CoA) 1e-05 M, Km(2-Methylmalonyl-CoA) 0.0014 M, concentration(2-Methylmalonyl-CoA) 8.6e-05 to 0.0022 M